Text mining of the figure suggests these Homo sapiens genes: NRK, NAPRT, NAMPT, NNMT

Caption: Schematic overview of NAD biosynthesis pathways. NAD can be synthesized from tryptophan (Trp), Nam, NA, and the corresponding ribosides NR and NA riboside (NAR). Nam is the main precursor in humans and also the product of NAD-consuming signaling reactions by enzymes such as sirtuins (NAD-dependent deacylases) or PARPs. For the recycling of Nam, 2 different pathways exist. The pathway found in yeast, plants, and many bacteria starts with the deamidation of Nam by NADA. Further biosynthesis via the Preiss–Handler pathway, which also exists in vertebrates, requires 3 subsequent enzymatic steps catalyzed by NAPRT, NMNAT, and NADS. In vertebrates, Nam is directly converted to NMN by NamPT. The NNMT degrades MNam, which, in mammals, is excreted with the urine. The color code for the 3 different enzymes utilizing Nam is used in subsequent figures to denote the presence of these enzymes in different organisms.
Paper: Identification of evolutionary and kinetic drivers of NAD-dependent signaling. Mathias Bockwoldt, et al. Proc Natl Acad Sci U S A. 2019 Aug 6;116(32):15957-15966. PMC6689970, F1
Pathway figure: Schematic overview of NAD biosynthesis pathways
